Relations of Homo sapiens FLNB in Comparative Toxicogenomics Database, through Pathway Commons
Pathway Commons computed the links between genes from records about chemicals. Many just mean that two genes share a chemical or a treatment in the cited papers.

FLNB has its expression controlled by ESR2 [PMID 14699072, 19059307]; FGF2 [PMID 37664457]; FLNB-AS1 [PMID 33656867]; INS [PMID 28628672]; NOG [PMID 27188386]; PPARG [PMID 16197558]; TGFB1 [PMID 30165855].
FLNB has its state changed by AQP7 [PMID 11972053, 32406909]; AQP9 [PMID 11972053, 19341753, 32406909]; AS3MT [PMID 28537708, 32406909]; CTSL [PMID 23968587, 32406909]; FLOT1 [PMID 22669515, 25895662]; FLOT2 [PMID 22669515, 25895662]; GSTO1 [PMID 16930657, 32406909]; OGA; PNP [PMID 12928150, 19248796, 32406909]; SLCO1B1 [PMID 16479312, 32406909].
FLNB is affected by 1-chloro-2,4-dinitrobenzene; 17beta-estradiol [PMID 30165855, 31614463]; 2,3,7,8-tetrachlorodibenzodioxine [PMID 12377990]; 3-isobutyl-1-methyl-7H-xanthine [PMID 28628672]; 4,4'-sulfonyldiphenol [PMID 28628672]; Arsenic [PMID 25304211]; Arsenic Trioxide [PMID 25419056, 30093655]; Benzo[k]fluoranthene [PMID 21635667]; Bisphenol B [PMID 34186270]; Copper [PMID 20971185, 30911355]; FR900359 [PMID 37730182]; Glyphosate [PMID 31295307]; Mercury [PMID 19937285]; aflatoxin B1 [PMID 30157460]; all-trans-retinoic acid [PMID 16012519, 17431108, 30093655]; arsenite(3-) [PMID 32406909]; benzo[a]pyrene [PMID 27901495, 30157460, 32717239]; bis(2-ethylhexyl) phthalate [PMID 31163220]; bisphenol A [PMID 28628672, 31601247, 33376534, 34186270, 37567409]; bisphenol F [PMID 28628672, 34186270]; cadmium atom [PMID 24376830]; caffeine [PMID 35688186]; carbamazepine [PMID 25979313]; chelator [PMID 30911355]; chloropicrin [PMID 26352163, 28476498].
FLNB is affected by ciglitazone [PMID 16197558]; cisplatin [PMID 19561079, 27594783]; cobalt dichloride [PMID 19320972, 22941251]; cyclosporin A [PMID 20106945]; dexamethasone [PMID 28628672]; dicrotophos [PMID 28302478]; dorsomorphin [PMID 27188386]; doxorubicin [PMID 29803840]; entinostat [PMID 26272509, 27188386]; enzyme inhibitor [PMID 23301498]; ethanol [PMID 28986285]; ethylparaben [PMID 37690743]; glycidyl methacrylate [PMID 36641056]; indometacin [PMID 28628672]; ivermectin [PMID 32959892]; mercury dibromide [PMID 26272509, 27188386]; methylmercury chloride [PMID 28001369]; panobinostat [PMID 26272509]; paracetamol [PMID 21420995, 29067470, 33387578]; perfluorononanoic acid [PMID 32588087]; phenylmercury acetate [PMID 26272509, 27188386]; piroxicam [PMID 21858171]; polychlorobiphenyl [PMID 21334430]; quercetin [PMID 21632981]; raloxifene hydrochloride [PMID 14699072, 19059307].
FLNB is affected by ribonucleotide; rofecoxib [PMID 17070997]; silicon dioxide [PMID 25895662]; sunitinib [PMID 31533062]; tamoxifen [PMID 14699072, 19059307]; tert-butyl hydroperoxide [PMID 15336504]; trichostatin A [PMID 24935251, 27188386, 28542535]; valproic acid [PMID 23179753, 24383497, 26272509, 27188386, 28001369].
FLNB is in a complex with G3BP1.